Curated chemical-gene interactions, Comparative Toxicogenomics Database
Organism: Mus musculus

Effects on cell and tissue processes:
- the compound results in decreased locomotion involved in locomotory behavior (PMID 31610187)
- 1-(5-bromopentyl)-3-(1-naphthoyl)indole inhibits the reaction [the compound results in decreased prepulse inhibition] (PMID 31610187)
- the compound results in decreased prepulse inhibition (PMID 31610187)
- AM 251 inhibits the reaction [the compound results in decreased prepulse inhibition] (PMID 31610187)
- the compound affects sensory perception of sound (PMID 31610187)
- AM 251 inhibits the reaction [the compound affects sensory perception of sound] (PMID 31610187)
- the compound affects sensory perception of touch, in Head (PMID 31610187)
- the compound affects sensory perception of touch, in Cornea (PMID 31610187)
- the compound affects sensory perception of touch, in Ear Auricle (PMID 31610187)
- AM 251 inhibits the reaction [the compound affects sensory perception of touch], in Head (PMID 31610187)
- AM 251 inhibits the reaction [the compound affects sensory perception of touch], in Cornea (PMID 31610187)
- AM 251 inhibits the reaction [the compound affects sensory perception of touch], in Ear Auricle (PMID 31610187)
- the compound affects visual behavior (PMID 31610187)
- AM 251 inhibits the reaction [the compound affects visual behavior] (PMID 31610187)

Compound: 1-(5-chloropentyl)-3-(1-naphthoyl)indole (MeSH C000605612)
